GNRH1 (gonadotropin releasing hormone 1)
Homo sapiens, CollecTRI2

Regulator class: other regulator or complex
Content: signed links from curated resources and from text mining of abstracts (ExTRI2); counts in brackets are statements of an increase or a decrease

Activated targets (1):
- EGR1 (early growth response 1): SIGNOR (2 up, 0 down); PMID 19106114
